# The Putative Channel Forming 2 TMSs MamC (MamC) Family (TC 9.B.90)

Transporter Classification Database family. Class 9: Incompletely Characterized Transport Systems; subclass 9.B: Putative transport proteins. 7 transport systems.

9.B.90.1.1  Magnetosome protein, MamC (Scheffel et al., 2008).BacteriaMamC of Magnetospirillum gryphiswaldense (Q93DY1)
Protein: mamC (Q93DY1) - Magnetosome protein MamC - Magnetospirillum gryphiswaldense (strain DSM 6361 / JCM 21280 / NBRC 15271 / MSR-1) - 3 TMS - Nucleus
PMIDs: 11571158, 17449609, 16237001

9.B.90.1.2  Tightly bound bacterial magnetic particle protein, Mms13 or MamC of 145 aas and 2 or 3 TMSs. It is magnetosome-associated protein with 2 TMSs, connected by a 21-amino-acid peptide. In vitro studies showed that it forms a helical structure that can interact with the magnetite surface and affect the size and shape of the growing crystal (Nudelman et al. 2018).
Example: Mms13 of Magnetospirillum magneticum
Protein: mamC (Q2W8S0) - Magnetosome protein MamC - Paramagnetospirillum magneticum (strain ATCC 700264 / AMB-1) (Magnetospirillum magneticum) - 3 TMS
Structures: 5E7U, 5I69, 5MM3, 6EQZ

9.B.90.1.3  Uncharacterized protein with 122 aas and 3 TMSs in a 1 + 2 TMS arrangement.
Example: UP of Thiocystis violascens (Chromatium violascens)
Protein: I3Y8N0 - Uncharacterized protein - Thiocystis violascens (strain ATCC 17096 / DSM 198 / 6111) - 3 TMS

9.B.90.1.4  Uncharacterized protein of 125 aas and 3 TMSs in a 1 + 3 TMS arrangment.
Example: UP of Arcobacter halophilus
Protein: WP_101184230.1 - hypothetical protein - Arcobacter halophilus - 3 TMS

9.B.90.1.5  Uncharacterized protein of 170 aas and 3 TMSs in a 1 + 2 TMS arrangement.
Example: UP of Desulfovibrio brasiliensis
Protein: WP_054649096.1 - hypothetical protein - Desulfovibrio brasiliensis - 2 TMS

9.B.90.1.6  Uncharacterized protein of 121 aas and 3 TMSs.
Example: UP of Rhodospirillum rubrum
Protein: WP_011390608.1 - hypothetical protein - Rhodospirillum rubrum - 3 TMS

9.B.90.1.7  Uncharacterized protein of 270 aas with 3 TMSs in a 1 + 2 TMS arrangement, with an N-terminal hydrophilic domain. Not recognized by Pfam.
Example: UP of Actinopolyspora alba
Protein: WP_092927329.1 - hypothetical protein - Actinopolyspora alba - 2 TMS